Increase, Ovarian follicle breakdown (F3)
Key event 1784, AOP-Wiki

Level of organisation: Organ
Upstream events: Increase, Ovarian somatic cell apoptosis (F3)
Downstream events: Decrease, Oogenesis (F3)

Part of:
- DNA methyltransferase inhibition leading to transgenerational effects (2) (AOP 341, as key event)